# Copper metabolism

Organism: Mus musculus
Source: MitoCarta3.0 (Rath et al. 2021, PMID:33174596)

Members (7):
- Chchd7 (coiled-coil-helix-coiled-coil-helix domain containing 7): (intermembrane space)
- Cox11 (cytochrome c oxidase assembly protein 11, copper chaperone): (inner membrane)
- Sco2 (SCO2 cytochrome c oxidase assembly protein): (inner membrane)
- Cox19 (cytochrome c oxidase assembly protein 19): (intermembrane space)
- Slc25a3 (solute carrier family 25 (mitochondrial carrier, phosphate carrier), member 3): (inner membrane)
- Cox17 (cytochrome c oxidase assembly protein 17, copper chaperone): (intermembrane space)
- Sco1 (SCO1 cytochrome c oxidase assembly protein): (inner membrane)

Parent terms: is a Metals and cofactors
